Organism: Escherichia coli
Category: Drug Action

## Summary
Cefradine is a first-generation cephalosporin antibiotic used in the treatment of bacterial infections of the respiratory and urinary tracts and of the skin and soft tissues. Cefradine exhibits a bactericidal mode of action. It works by binding to and inhibiting bacterial penicillin-binding proteins (PBPs). Upon binding to PBPs, ertapenem inhibits bacterial cell wall synthesis by interfering with the lengthening and strengthening of the peptidoglycan portion of the cell wall, thereby inhibiting cell wall synthesis.

## Proteins
Penicillin-binding protein 1A (mrcA, P02918)

## Compounds and other labels in the diagram
Cefradine; D-Alanine; D-Aspartic acid; Penicillin; Peptide

## References
PMID 29126136, PMID 32119447

Pathway: Cefradine Action Pathway (PW176946)